CNTN6: pathway-derived functional interactions
Reactome functional interaction network. Organism: Homo sapiens.

CNTN6 is acted on by [activation] APH1A, APH1B, NCSTN, PSENEN.
CNTN6 is functionally linked, without direction, to [same complex, shared input] CHL1, NOTCH1.